HSD17B4 (Peroxisomal multifunctional enzyme type 2, P51659), Homo sapiens
============================================================

Lipid metabolism enzyme curated in SwissLipids (SLP:000000540). Curated reactions: 10.

1. (2E)-octenoyl-CoA + H2O => (3R)-hydroxyoctanoyl-CoA (RHEA:40188)
2. (3R)-hydroxyoctanoyl-CoA + NAD+ => 3-oxooctanoyl-CoA + NADH + H+ (RHEA:40192)
3. (3R)-hydroxyhexadecanoyl-CoA + NAD+ => H+ + NADH + 3-oxohexadecanoyl-CoA (RHEA:40244)
4. (2E)-hexadecenedioyl-CoA + H2O => (3R)-hydroxyhexadecanedioyl-CoA (RHEA:40256)
5. (3R)-hydroxyhexadecanedioyl-CoA + NAD+ => NADH + 3-oxohexadecanedioyl-CoA + H+ (RHEA:40264)
6. (24E)-3alpha,7alpha,12alpha-trihydroxy-5beta-cholest-24-en-26-oyl-CoA + H2O => (24R,25R)-3alpha,7alpha,12alpha,24-tetrahydroxy-5beta-cholestan-26-oyl-CoA (RHEA:18935)
7. NAD+ + (24R,25R)-3alpha,7alpha,12alpha,24-tetrahydroxy-5beta-cholestan-26-oyl-CoA => H+ + NADH + 3alpha,7alpha,12alpha-trihydroxy-24-oxo-5beta-cholestan-26-oyl-CoA (RHEA:47089)
8. (2E)-hexadecenoyl-CoA + H2O => (3R)-hydroxyhexadecanoyl-CoA (RHEA:39161)
9. (2E)-decenoyl-CoA + H2O => (3R)-3-hydroxydecanoyl-CoA (RHEA:45994)
10. NAD+ + (3R)-hydroxydecanoyl-CoA => 3-oxodecanoyl-CoA + H+ + NADH (RHEA:45833)